Reaction: dimethylallyl diphosphate + NADP(+) + H2O = 1-hydroxy-2-methyl-2-(E)-butenyl 4-diphosphate + NADPH
Mass and charge balanced.

The same reaction in each source database:
- BiGG: Dimethylallyl diphosphate + H2O H2O + Nicotinamide adenine dinucleotide phosphate = H+ + 1-hydroxy-2-methyl-2-(E)-butenyl 4-diphosphate + Nicotinamide adenine dinucleotide phosphate - reduced
- VMH: Nicotinamide adenine dinucleotide phosphate - reduced + h + 1-hydroxy-2-methyl-2-(E)-butenyl 4-diphosphate => Water + Nicotinamide adenine dinucleotide phosphate + Dimethylallyl diphosphate

Names: 1-hydroxy-2-methyl-2-(E)-butenyl 4-diphosphate reductase (dmpp); Dimethylallyl-diphosphate synthase
EC numbers: 1.17.1.2 (Transferred entry: 1.17.7.4)
Source identifiers: BiGG DMPPS_syn, BiGG IDS2, VMH DMPPS2r
MetaNetX MNXR198947
